Organism: Homo sapiens
Source: HGNC, mainclass

Members (8):
CTDNEP1, CTDP1, CTDSP1, CTDSP2, CTDSPL, CTDSPL2, TIMM50, UBLCP1

Category: CTD family phosphatases